# AMPK

Organism: Oryctolagus cuniculus
Source: iPTMnet
Note: the organism is that of the substrates

Substrates (phosphorylation sites) (1):
- GYS1 (glycogen synthase 1): S8 (UniProt); PMID 2842154
